Complex: HMGCR homotetramer
Species: Homo sapiens
Database: CORUM
Description: 3-hydroxy-3-methylglutaryl-CoA reductase (HMGR) catalyzes the formation of mevalonate. Mevalonic acid is the precursor of isoprenoids, a class of compounds involved in diverse cellular functions such as sterol synthesis and growth control. Products of the mevalonate pathway include cholesterol, heme and farnesyl-pyrophosphate. The three-dimensional shows the structure of the catalytic portion of human HMGR (residues 426?888), but not e.g. the 167-residue membrane segment.
Synonyms: 3-hydroxy-3-methylglutaryl-CoA reductase homotetramer
Functions: endoplasmic reticulum membrane; cholesterol biosynthetic process; isoprenoid biosynthetic process
Drugs: Using X-ray christallisation experiments with the catalytic portion of human 3-hydroxy-3-methylglutaryl-CoA reductase, it was shown that statins such as simvastatin, fluvastatin, cerivastatin, atorvastatin and rosuvastatin inhibit the activity of the HMGCR homotetramer by blocking access of HMG-CoA to the active site (PMID: 11349148). Using experiments in rat, it was shown that bezafibrate inhibits the activity of the HMGCR homotetramer (PMID: 2907502). Using pharmacokinetic experiments, it was shown that lovastatin and pravastatin inhibit the activity of the HMGCR homotetramer (PMID:11599653). Using pharmacokinetic experiments, it was shown that pitavastatin inhibits the activity of the HMGCR homotetramer (PMID: 12162466). In addition to lowering cholesterol, statins appear to have a number of additional effects, such as the nitric oxide-mediated promotion of new blood vessel growth, stimulation of bone formation, protection against oxidative modification of low-density lipoprotein, as well as anti-inflammatory effects and a reduction in C-reactive protein levels.
Cell line: in vitro
Purification: cosedimentation in solution; x-ray crystallography
Reference: PMID 10698924

Subunits (1):
- HMGCR (3-hydroxy-3-methylglutaryl-CoA reductase): 3-hydroxy-3-methylglutaryl-coenzyme A reductase; 4 copies
